An enzyme

Reaction
2-(glutathion-S-yl)-2-methylbut-3-en-1-ol = (3R)-3,4-epoxy-3-methylbut-1-ene + glutathione

Reactions in KEGG
2-(Glutathion-S-yl)-2-methylbut-3-en-1-ol <=> (3R)-3,4-Epoxy-3-methylbut-1-ene + Glutathione (R11411)

Substrates
2-(glutathion-S-yl)-2-methylbut-3-en-1-ol

Products
(3R)-3,4-epoxy-3-methylbut-1-ene; glutathione

Name of this enzyme: isoprene-epoxide---glutathione S-transferase
EC 4.4.1.34
Class: Lyases > Carbon-sulfur lyases > Carbon-sulfur lyases (only sub-subclass identified to date)
Systematic name: 2-(glutathion-S-yl)-2-methylbut-3-en-1-ol lyase [(3R)-3,4-epoxy-3-methylbut-1-ene-forming]
Also called: isoI (gene name)

Comment
The enzyme, characterized from the bacterium Rhodococcus sp. AD45, is involved in isoprene degradation. The enzyme can catalyse the glutathione-dependent ring opening of various epoxides, but the highest activity is with (3R)-3,4-epoxy-3-methylbut-1-ene, which is derived from isoprene by EC 1.14.13.69, alkene monooxygenase.

Orthologs
isoprene-epoxide---glutathione S-transferase (isoI, K21106)

History
EC 4.4.1.34 created 2016

References
van Hylckama Vlieg JE et al. A glutathione S-transferase with activity towards cis-1, 2-dichloroepoxyethane is involved in isoprene utilization by Rhodococcus sp. strain AD45. Appl Environ Microbiol 64:2800-5 (1998) PMID:9687433
van Hylckama Vlieg JE et al. Purification of a glutathione S-transferase and a glutathione conjugate-specific dehydrogenase involved in isoprene metabolism in Rhodococcus sp. strain AD45. J Bacteriol 181:2094-101 (1999) PMID:10094686
